Complex: Myostatin
Organism: Homo sapiens
Source: CORUM
Cell line: human pro-myostatin expressed in Escherichia coli
Purification: x-ray crystallography; x ray scattering
Reference: PMID 29330193
Myostatin is a negative regulator of skeletal muscle growth in vertebrates that is biosynthesised as a latent precursor in muscles and is activated by sequential proteolysis of the pro-domain. The pro-mature complex has significantly reduced activity compared with the mature growth factor.
Synonyms: Growth/differentiation factor 8; MSTN complex
Functions: transforming growth factor beta receptor signaling pathway; growth factor activity; negative regulation of skeletal muscle tissue growth
Drugs: The activin receptor competitor luspatercept (ACE-536) binds preferentially to GDF11 and GDF8 (myostatin) before they can interact with the receptor and thus luspatercept inhibits the signal transduction cascade and promotes erythropoiesis (PMID: 24658078; 33194149).

Subunits (1):
- MSTN (myostatin): Growth/differentiation factor 8
